MNXR171348: reaction in the MetaNetX namespace

Reaction: D-cellotriose (MNXM5664) + O2 (MNXM735438) = H2O2 (MNXM732620) + D-cellotriono-1,5-lactone (MNXM747008)
Mass and charge balanced.

The same reaction in each source database:
- Rhea 59656: D-cellotriose + O2 = D-cellotriono-1,5-lactone + H2O2
